SynGO synapse annotation of Abi2
Organism: Mus musculus
Type: Gene Ontology causal activity model
Rationale: Immunohistochemistry on primary neurons from P2 hippocampus (DIV14-DIV21) from wild-type or Abi2-/- mice shows localization of Abi2 at dendritic spines. Furthermore analysis of dendritic spines in pyramidal neurons of neocortexes and CA1 regions of the hippocampus shows that loss of Abi2 results in aberrant spine morphology and density.. Experimental description: C57BL/6 mice

Annotated activities:
1. activity of Abi2 [cell-based assay, confocal microscopy, immunodetection assay, knockout: PMID 15572692]
   part of: postsynaptic actin cytoskeleton organization (occurs in glutamatergic synapse (part of hippocampal formation)) [PMID 15572692]

Gene products: Abi2